Alopecia Areata: An Autoimmune Disease of Multiple Players
Alopecia Areata: An Autoimmune Disease of Multiple Players. Poonkiat Suchonwanit, et al. Immunotargets Ther. 2021;10:299-312. PMC8328385, F1

Immune system activation in AA. After the NKG2D receptor is recognized by the NKG2D associated ligands (MICA, ULBP3, and ULBP6), it promotes aggregation of CD8+NKG2D+ T cells. Activated CD8+NKG2D+ T cells mainly produce IFN-γ to upregulate MHC class I and II expression via the JAK-STAT pathway and generate GZMB to induce apoptotic cell death. Concurrently, CD8+NKG2D+ T cells increase an upregulation of γ-chain cytokines (IL-2 and IL-15), which create a positive feedback loop by promoting the activation of IFN-γ–producing CD8+NKG2D+ T cells. NK cells and CD4+ T cell subtypes (Th17 and T reg cells) also produce IFN-γ. NK cells attack hair follicles upon the binding of NKG2D ligand to NKG2D receptor and through CXCR3 ligands expression (CXCL9, CXCL10, and CXCL11). While CD4+ T cell subtypes, initiated by upregulation of MHC class II, trigger several pro-inflammatory cytokines and chemokines. PDCs play a role in the pathogenesis by producing a large amount of type I IFN to enhance the activation of CD8+, CD4+, and NK cells. However, TNF-α, created by CD4+ and CD8+ T cells, also have negative effects by suppressing PDCs activity and interfering with the keratinocytes differentiation.

Candidate Homo sapiens genes, from OCR of the figure and alias matching: ELL, PDC, CXCR3, CXCL9, CXCL10, CXCL11
Candidate Mus musculus genes, from OCR of the figure and alias matching: Ifna, Ell, El1, Pdc, Cxcr3, Cxcl9, Cxcl10, Cxcl11
